Compound: 2-Hydroxy-4-methoxybenzophenone
KEGG compound C14285
Also called: Oxybenzone

[Properties]
Formula: C14H12O3
Exact mass: 228.0786
Mol weight: 228.24

[Comment]
Same as: D05309

[Cross-references]
CAS: 131-57-7
PubChem: 17395285
ChEBI: 34283
NIKKAJI: J5.562J
